Biosynthesis/ acquisition of nucleotides

Organism: Bacillus subtilis 168
Source: SubtiWiki functional category

Genes and their functions:
- adk (BSU_01370): ADP formation
   product: adenylate kinase
   EC: 2.7.4.3
   reaction: ATP + AMP => 2 ADP (according to UniProt)
   localization: cytoplasm (according to UniProt)
   essential: yes
- gmk (BSU_15680): GTP biosynthesis
   product: guanylate kinase (GMP:dATP, dGMP:ATP)
   EC: 2.7.4.8
   reaction: ATP + GMP => ADP + GDP (according to UniProt)
   effectors: inhibition of enzymatic activity by (p)ppGpp during the stringent response[PMID 22981860]
   modification: phosphorylated on Arg-134 and/or Arg-149[PMID 22517742]
   localization: cytoplasm (according to Swiss-Prot)
   essential: yes
- guaA (BSU_06360): biosynthesis of GMP
   product: GMP synthetase (glutamine-hydrolysing)
   EC: 6.3.5.2
   reaction: ATP + H2O + L-glutamine + XMP => AMP + diphosphate + GMP + 2 H+ + L-glutamate (according to UniProt)
   effectors: the enzyme is inhibited by guanosine tetraphosphate (stringent response) [PMID 409404]
- guaB (BSU_00090): biosynthesis of GMP
   product: IMP dehydrogenase
   EC: 1.1.1.205
   reaction: Inosine 5'-phosphate + NAD+ + H2O => xanthosine 5'-phosphate + NADH (according to UniProt)
   effectors: inhibition of enzymatic activity by (p)ppGpp during the stringent response [PMID 22981860, 6111556]; binding of Ap4A to the CBS domains results in octamer formation and inhibition of guaB [PMID 35953658]
   modification: phosphorylated (STY) [PMID 17726680]; Cys308 is S-cysteinylated after diamide stress [PMID 17611193], [PMID 17726680]; Cys308 is S-bacillithiolated by NaOCl stress in B. subtilis and other Bacillus species [PMID 22938038]
- nupG (BSU_39020): purine uptake
   product: purine nucleoside transporter
   localization: cell membrane [PMID 18763711]
- nupN (BSU_31540): uptake of guanosine
   product: lipoprotein, part of guanosine transporter
   localization: cell membrane (according to UniProt),  membrane associated [PMID 18763711]
- nupO (BSU_31550): uptake of guanosine
   product: ABC transporter for guanosine
   localization: associated to the membrane (via nupP-nupQ) [PMID 10092453]
- nupP (BSU_31560): uptake of guanosine
   product: ABC transporter for guanosine
   localization: cell membrane [PMID 10092453]
- nupQ (BSU_31570): uptake of guanosine
   product: ABC transporter for guanosine
   localization: cell membrane [PMID 10092453]
- pbuG (BSU_06370): hypoxanthine and guanine uptake
   product: hypoxanthin/ guanine permease
   localization: membrane [PMID 18763711]
- pbuX (BSU_22060): xanthine uptake
   product: xanthine permease
   localization: membrane [PMID 18763711]
- prs (BSU_00510): phosphoribosylpyrophosphate synthesis (biosynthesis of histidine)
   product: phosphoribosylpyrophosphate synthetase
   EC: 2.7.6.1
   reaction: ATP + D-ribose 5-phosphate => 5-phospho-α-D-ribose 1-diphosphate + AMP + H+ (according to UniProt)
   effectors: subject to feedback inhibition by two end products of purine biosynthesis, adenosine 5'-diphosphate (ADP) and guanosine 5'-diphosphate (GDP) [PMID 22083279]
   localization: cytoplasm (according to UniProt)
   essential: yes
- purA (BSU_40420): purine biosynthesis
   product: adenylosuccinate synthetase
   EC: 6.3.4.4
   reaction: GTP + IMP + L-aspartate => GDP + 2 H+ + N6-(1,2-dicarboxyethyl)-AMP + phosphate (according to UniProt)
   modification: phosphorylated on Arg-97 [PMID 22517742]
   localization: cytoplasm (according to Swiss-Prot)
- purB (BSU_06440): purine biosynthesis
   product: adenylsuccinate lyase
   EC: 4.3.2.2
   reaction: N6-(1,2-dicarboxyethyl)-AMP => AMP + fumarate (according to UniProt); (2S)-2-[5-amino-1-(5-phospho--D-ribosyl)imidazole-4-carboxamido]succinate => 5-amino-1-(5-phospho--D-ribosyl)imidazole-4-carboxamide + fumarate (according to UniProt)
- purC (BSU_06450): purine biosynthesis
   product: phosphoribosylaminoimidazole succinocarboxamide synthase
   EC: 6.3.2.6
   reaction: 5-amino-1-(5-phospho-D-ribosyl)imidazole-4-carboxylate + ATP + L-aspartate => (2S)-2-[5-amino-1-(5-phospho--D-ribosyl)imidazole-4-carboxamido]succinate + ADP + 2 H+ + phosphate (according to UniProt)
- purD (BSU_06530): purine biosynthesis
   product: phosphoribosylglycinamide synthetase
   EC: 6.3.4.13
   reaction: 5-phospho-D-ribosylamine + ATP + glycine => ADP + H+ + N1-(5-phospho-D-ribosyl)glycinamide + phosphate (according to UniProt)
- purE (BSU_06420): purine biosynthesis
   product: phosphoribosylaminoimidazole carboxylase (ATP-dependent)
   EC: 4.1.1.21
   reaction: 5-carboxyamino-1-(5-phospho-D-ribosyl)imidazole + H+ => 5-amino-1-(5-phospho-D-ribosyl)imidazole-4-carboxylate (according to UniProt)
- purF (BSU_06490): purine biosynthesis
   product: glutamine phosphoribosyldiphosphate amidotransferase
   EC: 2.4.2.14
   reaction: 5-phospho-β-D-ribosylamine + diphosphate + L-glutamate => 5-phospho-α-D-ribose 1-diphosphate + H2O + L-glutamine (according to UniProt)
   cofactors: Fe-S cluster [PMID 29292548]
- purH (BSU_06520): purine biosynthesis
   product: phosphoribosylaminoimidazole carboxamide formyltransferaseand inosine-monophosphate cyclohydrolase
   EC: 2.1.2.3
   reaction: (6S)-10-formyltetrahydrofolate + 5-amino-1-(5-phospho--D-ribosyl)imidazole-4-carboxamide => (6S)-5,6,7,8-tetrahydrofolate + 5-formamido-1-(5-phospho-D-ribosyl)imidazole-4-carboxamide (according to UniProt); H2O + IMP => 5-formamido-1-(5-phospho-D-ribosyl)imidazole-4-carboxamide (according to UniProt)
- purK (BSU_06430): purine biosynthesis
   product: phosphoribosylaminoimidazole carboxylase (ATP-dependent)
   EC: 4.1.1.21
   reaction: 5-amino-1-(5-phospho-β-D-ribosyl)imidazole + ATP + hydrogencarbonate => 5-carboxyamino-1-(5-phospho-D-ribosyl)imidazole + ADP + 2 H+ + phosphate(according to UniProt)
- purL (BSU_06480): purine biosynthesis
   product: phosphoribosylformylglycinamidine synthase
   EC: 6.3.5.3
   reaction: ATP + H2O + L-glutamine + N2-formyl-N1-(5-phospho-D-ribosyl)glycinamide => 2-(formamido)-N1-(5-phospho-D-ribosyl)acetamidine + ADP + H+ + L-glutamate + phosphate(according to UniProt); H2O + L-glutamine => L-glutamate + NH4+ (according to UniProt)
   localization: cytoplasm (according to UniProt); membrane associated [PMID 18763711]
- purM (BSU_06500): purine biosynthesis
   product: phosphoribosylaminoimidazole synthetase
   EC: 6.3.3.1
   reaction: 2-(formamido)-N1-(5-phospho-D-ribosyl)acetamidine + ATP => 5-amino-1-(5-phospho-β-D-ribosyl)imidazole + ADP + H+ + phosphate (according to UniProt)
   localization: cytoplasm (according to Swiss-Prot)
- purN (BSU_06510): purine biosynthesis
   product: phosphoribosylglycinamide formyltransferase
   EC: 2.1.2.2
   reaction: (6S)-10-formyltetrahydrofolate + N1-(5-phospho-D-ribosyl)glycinamide => (6S)-5,6,7,8-tetrahydrofolate + H+ + N2-formyl-N1-(5-phospho-D-ribosyl)glycinamide (according to UniProt)
- purQ (BSU_06470): purine biosynthesis
   product: phosphoribosylformylglycinamidine synthase
   EC: 6.3.5.3
   reaction: ATP + H2O + L-glutamine + N2-formyl-N1-(5-phospho-D-ribosyl)glycinamide => 2-(formamido)-N1-(5-phospho-D-ribosyl)acetamidine + ADP + H+ + L-glutamate + phosphate(according to UniProt); H2O + L-glutamine => L-glutamate + NH4+ (according to UniProt)
   localization: cytoplasm (according to Swiss-Prot)
- purR (BSU_00470): regulation of purine biosynthesis
   product: transcription repressor of the pur operon
   effectors: PRPP acts as inducer, binding results in release of PurR from the operator [PMID 10919400]; (p)ppGpp acts as an anti-inducer, prevents binding of the inducer PRPP [PMID 34967415]
   kinetics: KD for ppGpp: 4.4 µM [PMID 34967415]
- purS (BSU_06460): purine biosynthesis
   product: phosphoribosylformylglycinamidine synthase
   EC: 6.3.5.3
   reaction: ATP + H2O + L-glutamine + N2-formyl-N1-(5-phospho-D-ribosyl)glycinamide => 2-(formamido)-N1-(5-phospho-D-ribosyl)acetamidine + ADP + H+ + L-glutamate + phosphate (according to UniProt)
- purT (BSU_02230): purine biosynthesis
   product: phosphoribosylglycinamide formyltransferase 2
   reaction: ATP + formate + N1-(5-phospho-D-ribosyl)glycinamide => ADP + H+ + N2-formyl-N1-(5-phospho-D-ribosyl)glycinamide + phosphate (according to UniProt)
- ykkE (BSU_13110): purine nucleotide synthesis
   product: formyltetrahydrofolate deformylase
   EC: 3.5.1.10
   reaction: (6S)-10-formyltetrahydrofolate + H2O => (6S)-5,6,7,8-tetrahydrofolate + formate + H+ (according to UniProt)
- pbuO (BSU_29990): unknown
- apt (BSU_27610): purine salvage and interconversion
   product: adenine phosphoribosyltransferase
   EC: 2.4.2.7
   reaction: AMP + diphosphate => 5-phospho-α-D-ribose 1-diphosphate + adenine (according to UniProt)
   modification: phosphorylated on Arg-85 [PMID 22517742]
- dck (BSU_00140): purine salvage and interconversion
   product: deoxyadenosin/deoxycytidine kinase
   reaction: ATP + deoxyadenosine => ADP + dAMP (accoding to UniProt); NTP + deoxycytidine => NDP + dCMP (accoding to UniProt)
   localization: cytoplasm (accoding to UniProt)
- deoD (BSU_19630): purine salvage and interconversion
   product: purine nucleoside phosphorylase
   EC: 2.4.2.1
   reaction: purine D-ribonucleoside + phosphate => purine nucleobase + α-D-ribose 1-phosphate (according to UniProt); purine 2'-deoxy-D-ribonucleoside + phosphate => 2-deoxy-α-D-ribose 1-phosphate + purine nucleobase (according to UniProt)
- dgk (BSU_00150): purine salvage and interconversion
   product: deoxyguanosine kinase
   EC: 2.7.1.113
   reaction: ATP + deoxyguanosine = ADP + dGMP (according to UniProt)
   localization: cytoplasm (accoding to UniProt)
- guaC (BSU_32130): purine salvage and interconversion
   product: GMP reductase
   EC: 1.7.1.7
   reaction: Inosine 5'-phosphate + NH3 + NADP+ => guanosine 5'-phosphate + NADPH (according to UniProt)
- guaD (BSU_13170): deamination of guanine to xanthine, purine salvage and interconversion
   product: guanine deaminase
   EC: 3.5.4.3
   reaction: guanine + H+ + H2O => NH4+ + xanthine (according to UniProt)
- hprT (BSU_00680): purine salvage and interconversion, control of ftsH expression
   product: hypoxanthine phosphoribosyltransferase
   EC: 2.4.2.8
   reaction: diphosphate + IMP => 5-phospho-α-D-ribose 1-diphosphate + hypoxanthine (according to UniProt); diphosphate + GMP => 5-phospho-α-D-ribose 1-diphosphate + guanine (according to UniProt)
   effectors: inhibition of enzymatic activity by (p)ppGpp during the ´stringent response´, (p)ppGpp binds to the acive site of the enzyme and prevents the conversion of the apo-tetramer to the active dimer [PMID 31552824, 22981860]
   kinetics: KM (PRPP): 166 µM [PMID 31552824]; KI (pppGpp): 1.7 µM [PMID 31552824]
   localization: cytoplasm (according to UniProt)
- pupG (BSU_23490): purine salvage and interconversion
   product: purine nucleoside phosphorylase
   EC: 2.4.2.1
   reaction: purine 2'-deoxy-D-ribonucleoside + phosphate => 2-deoxy-α-D-ribose 1-phosphate + purine nucleobase (according to UniProt)
   modification: phosphorylation on Ser-28 [PMID 17218307]
   localization: secreted (according to Swiss-Prot)
- xpt (BSU_22070): purine salvage and interconversion
   product: xanthine phosphoribosyltransferase
   EC: 2.4.2.22
   reaction: 5-phospho-α-D-ribose 1-diphosphate + xanthine => diphosphate + XMP (according to UniProt)
   effectors: strongly inhibited by pGpp and ppGpp [PMID 32446804]; weakly inhibited by pppGpp [PMID 32446804]
   localization: cytoplasm (according to Swiss-Prot)
- cmk (BSU_22890): synthesis of CTP and dCTP
   product: cytidylate kinase (CMP, dCMP)
   EC: 2.7.4.14
   reaction: ATP + CMP => ADP + CDP (according to UniProt); ATP + dCMP => ADP + dCDP (according to UniProt)
   essential: yes
- prs (BSU_00510): phosphoribosylpyrophosphate synthesis (biosynthesis of histidine)
   product: phosphoribosylpyrophosphate synthetase
   EC: 2.7.6.1
   reaction: ATP + D-ribose 5-phosphate => 5-phospho-α-D-ribose 1-diphosphate + AMP + H+ (according to UniProt)
   effectors: subject to feedback inhibition by two end products of purine biosynthesis, adenosine 5'-diphosphate (ADP) and guanosine 5'-diphosphate (GDP) [PMID 22083279]
   localization: cytoplasm (according to UniProt)
   essential: yes
- pyrAA (BSU_15510): pyrimidine biosynthesis
   product: carbamoyl-phosphate synthetase (glutaminase subunit)
   EC: 6.3.5.5
   reaction: 2 ATP + H2O + hydrogencarbonate + L-glutamine => 2 ADP + carbamoyl phosphate + 2 H+ + L-glutamate + phosphate (according to UniProt)
- pyrAB (BSU_15520): pyrimidine biosynthesis
   product: carbamoyl-P synthetase (catalytic subunit)
   EC: 6.3.5.5
   reaction: 2 ATP + H2O + bicarbonate + L-glutamine => 2 ADP + carbamoyl-P + 2 H+ + L-glutamate + phosphate (according to UniProt)
   localization: membrane [PMID 18763711]
- pyrB (BSU_15490): pyrimidine biosynthesis
   product: aspartate carbamoyltransferase
   EC: 2.1.3.2
   reaction: carbamoyl-P + L-aspartate => H+ + N-carbamoyl-L-aspartate + phosphate (according to UniProt)
   modification: phosphorylation on Ser-303 [PMID 17218307]
- pyrC (BSU_15500): pyrimidine biosynthesis
   product: dihydroorotase
   EC: 3.5.2.3
   reaction: (S)-dihydroorotate + H2O => H+ + N-carbamoyl-L-aspartate (according to UniProt)
- pyrD (BSU_15540): pyrimidine biosynthesis
   product: dihydroorotic acid dehydrogenase (catalytic subunit)
   EC: 1.3.3.1
   reaction: (S)-dihydroorotate + NAD+ => H+ + NADH + orotate (according to UniProt)
   cofactors: FMN [PMID 11188687]
   localization: cytoplasm (according to Swiss-Prot)
- pyrE (BSU_15560): pyrimidine biosynthesis
   product: orotate phosphoribosyltransferase
   EC: 2.4.2.10
   reaction: diphosphate + orotidine 5'-phosphate => 5-phospho-α-D-ribose 1-diphosphate + orotate (according to UniProt)
- pyrF (BSU_15550): pyrimidine biosynthesis
   product: orotidine-5-phosphate decarboxylase
   EC: 4.1.1.23
   reaction: H+ + orotidine 5'-phosphate => CO2 + UMP (according to UniProt)
- pyrG (BSU_37150): pyrimidine biosynthesis
   product: CTP synthase (NH3, glutamine)
   EC: 6.3.4.2
   reaction: ATP + H2O + L-glutamine + UTP => ADP + CTP + 2 H+ + L-glutamate + phosphate (according to UniProt)
   essential: yes
- pyrH (BSU_16510): pyrimidine biosynthesis
   product: uridylate kinase
   EC: 2.7.4.22
   reaction: ATP + UMP => ADP + UDP (according to UniProt)
   localization: cytoplasm (according to Swiss-Prot)
   essential: yes
- pyrK (BSU_15530): pyrimidine biosynthesis
   product: dihydroorotic acid dehydrogenase (electron transfer subunit)
   cofactors: [2Fe-2S] cluster [PMID 29292548, 11188687]; FAD [PMID 11188687]
- pyrP (BSU_15480): uracil transport in/out via proton symport
   product: uracil permease
   localization: cell membrane [PMID 18763711]
- pyrR (BSU_15470): regulation of pyrimidine biosynthesis
   product: transcriptional termination protein with minor uracil phosphoribosyltransferase activity
   EC: 2.4.2.9
   reaction: diphosphate + UMP => 5-phospho-α-D-ribose 1-diphosphate + uracil (according to UniProt)
   effectors: UMP and UTP stimulate the RNA-binding activity of PyrR, resulting of transcription termination of the pyrR-pyrP-pyrB-pyrC-pyrAA-pyrAB-pyrK-pyrD-pyrF-pyrE operon [PMID 31100987]
- tdk (BSU_37060): biosynthesis of thymidine nucleotides
   product: thymidine kinase (ATP:thymidine)
   EC: 2.7.1.21
   reaction: ATP + thymidine => ADP + dTMP + H+ (according to UniProt)
   localization: cytoplasm (according to Swiss-Prot)
- thyA (BSU_17680): biosynthesis of thymidine nucleotides
   product: thymidylate synthase A
   EC: 2.1.1.45
   reaction: (6R)-5,10-methylene-5,6,7,8-tetrahydrofolate + dUMP => 7,8-dihydrofolate + dTMP (according to UniProt)
   localization: cytoplasm (according to Swiss-Prot)
- thyB (BSU_21820): biosynthesis of thymidine nucleotides
   product: thymidylate synthase B
   EC: 2.1.1.45
   reaction: (6R)-5,10-methylene-5,6,7,8-tetrahydrofolate + dUMP => 7,8-dihydrofolate + dTMP (according to UniProt)
   modification: phosphorylated on Arg-102 [PMID 22517742]
- tmk (BSU_00280): TTP biosynthesis
   product: thymidylate kinase
   EC: 2.7.4.9
   reaction: ATP +  dTMP => ADP +  dTDP (according to UniProt)
   localization: cytoplasm (according to UniProt)
   essential: yes
- udk (BSU_27330): UMP synthesis
   product: uridine kinase
   EC: 2.7.1.48
   reaction: ATP + uridine => ADP + H+ + UMP (according to UniProt); ATP + cytidine => ADP + CMP + H+ (according to UniProt)
- upp (BSU_36890): UMP synthesis
   product: uracil phosphoribosyltransferase
   EC: 2.4.2.9
   reaction: diphosphate + UMP => 5-phospho-α-D-ribose 1-diphosphate + uracil (according to UniProt)
- nrdE (BSU_17380): synthesis of deoxyribonucleoside triphosphates
   product: ribonucleoside-diphosphate reductase (alpha subunit)
   EC: 1.17.4.1
   reaction: [thioredoxin]-disulfide + 2'-deoxyribonucleoside 5'-diphosphate + H2O => [thioredoxin]-dithiol + ribonucleoside 5'-diphosphate (according to UniProt); required for stationary-phase mutagenesis [PMID 27920297]
   effectors: ATP stimulates CDP and UDP reduction [PMID 29712847, 24401092]; dATP at concentrations up to ~10 M stimulate CDP and UDP reduction, while higher concentrations inhibit this activity, inhibition by dATP is enhanced by binding of dAMP to the N-terminal domain of nrdE [PMID 31201319, 29712847, 24401092]; TTP stimulates GDP reduction [PMID 29712847]; dGTP stimulates ADP reduction [PMID 29712847]
   kinetics: Steady-state kinetics [PMID 29712847]
   essential: yes
- nrdEB (BSU_20060): unknown
   reaction: [thioredoxin]-disulfide + 2'-deoxyribonucleoside 5'-diphosphate + H2O => [thioredoxin]-dithiol + ribonucleoside 5'-diphosphate (according to UniProt)
- nrdF (BSU_17390): synthesis of deoxyribonucleoside triphosphates
   product: ribonucleoside-diphosphate reductase (beta subunit)
   EC: 1.17.4.1
   reaction: [thioredoxin]-disulfide + 2'-deoxyribonucleoside 5'-diphosphate + H2O => [thioredoxin]-dithiol + ribonucleoside 5'-diphosphate (according to UniProt); required for stationary-phase mutagenesis [PMID 27920297]
   cofactors: dimanganic-tyrosyl radical (MnIII2-Y•) cofactor [PMID 24401092]
   effectors: dATP at concentrations up to ~10 M stimulate CDP and UDP reduction, while higher concentrations inhibit this activity, inhibition by dATP is enhanced by binding of dAMP to the N-terminal domain of nrdE [PMID 31201319, 29712847, 24401092]
   essential: yes
- nrdI (BSU_17370): synthesis of deoxyribonucleoside triphosphates
   product: ribonucleoside-diphosphate reductase
   reaction: Provides oxidant (O2-) for assembly of dimanganic-tyrosyl radical (MnIII2-Y) cofactor in nrdF. [PMID 23402532]
   cofactors: FMN [PMID 21561096]
   essential: yes
- rnr (BSU_33610): nonspecific degradation of rRNA
   product: exoribonuclease RNase R (EC 3.1.-.-)
   reaction: 3'-5'-exoribonuclease; Exonucleolytic cleavage in the 3'- to 5'-direction to yield nucleoside 5'-phosphates (according to UniProt)
- yhcR (BSU_09190): utilization of nucleic acids in biofilms
   product: extracellular non-specific nuclease, DNase
   reaction: degradation of extracellular DNA in biofilms to obtain phosphate ions [PMID 39375363]
   cofactors: Ca(2+) [PMID 39375363]
   localization: extracellular (signal peptide) [PMID 18957862], attached to the cell wall by sorties yhcR [PMID 21800427]
- yutK (BSU_32180): unknown
   localization: cell membrane (according to UniProt)
- yxlA (BSU_38710): unknown
   localization: cell membrane (according to UniProt)

Parent categories: Metabolism > Nucleotide metabolism

Sub-categories: Biosynthesis/ acquisition of purine nucleotides; Purine salvage and interconversion; Biosynthesis/ acquisition of pyrimidine nucleotides; Biosynthesis/ acquisition of nucleotides/ other; Biosynthesis/ acquisition of nucleotides/ other/ based on similarity
